Organism: Shewanella halifaxensis (strain HAW-EB4)

Sub-pathway: 5-aminolevulinate from L-glutamyl-tRNA(Glu)
Step 1 of 2: Glutamyl-tRNA reductase, gene hemA (Shal_3212), UniProt B0TR28, EC 1.2.1.70
  (S)-4-amino-5-oxopentanoate + tRNA(Glu) + NADP(+) = L-glutamyl-tRNA(Glu) + NADPH + H(+) [RHEA:12344]
  Evidence for the pathway: by sequence model
Step 2 of 2: Glutamate-1-semialdehyde 2,1-aminomutase, gene hemL (Shal_1021), UniProt B0TIQ0, EC 5.4.3.8
  (S)-4-amino-5-oxopentanoate = 5-aminolevulinate [RHEA:14265]
  Cofactors: pyridoxal 5'-phosphate
  Location: Cytoplasm
  Evidence for the pathway: by sequence model

Sub-pathway: coproporphyrinogen-III from 5-aminolevulinate
Step 2 of 4: Porphobilinogen deaminase, gene hemC (Shal_3917), UniProt B0TJ54, EC 2.5.1.61
  4 porphobilinogen + H2O = hydroxymethylbilane + 4 NH4(+) [RHEA:13185]
  Cofactors: dipyrromethane
  Evidence for the pathway: by sequence model
Step 4 of 4: Uroporphyrinogen decarboxylase, gene hemE (Shal_0484), UniProt B0TR87, EC 4.1.1.37
  uroporphyrinogen III + 4 H(+) = coproporphyrinogen III + 4 CO2 [RHEA:19865]
  Location: Cytoplasm
  Evidence for the pathway: by sequence model

Sub-pathway: protoporphyrinogen-IX from coproporphyrinogen-III (O2 route)
Step 1 of 1: Oxygen-dependent coproporphyrinogen-III oxidase, gene hemF (Shal_0034), UniProt B0TLD7, EC 1.3.3.3
  coproporphyrinogen III + O2 + 2 H(+) = protoporphyrinogen IX + 2 CO2 + 2 H2O [RHEA:18257]
  Cofactors: a divalent metal cation
  Location: Cytoplasm
  Evidence for the pathway: by sequence model

Pathway: protoporphyrin-IX biosynthesis (porphyrin-containing compound metabolism) in Shewanella halifaxensis (strain HAW-EB4).
